Equilin
Danio rerio, Comparative Toxicogenomics Database, MeSH D004857

Equilin results in increased activity of protein:
- esr1 (PMID 24689804)

Interactions in context:
- Equilin binds to and results in increased activity of ESR1 protein (PMID 33049310)
- Equilin binds to and results in increased activity of ESR2A protein (PMID 33049310)
- Equilin binds to and results in increased activity of ESR2B protein (PMID 33049310)
- Equilin binds to and results in decreased activity of PPARG protein (PMID 33049310)
